manganese protoporphyrin
Homo sapiens, Comparative Toxicogenomics Database, MeSH C038654

Interactions in context:
- manganese protoporphyrin inhibits the reaction [Asbestos, Crocidolite results in decreased activity of HMGCR protein] (PMID 21257924)
- manganese protoporphyrin inhibits the reaction [Vitamin K 3 results in decreased activity of HMGCR protein] (PMID 21257924)

Effects on cell and tissue processes:
- manganese protoporphyrin inhibits the reaction [Asbestos, Crocidolite results in increased actin cytoskeleton reorganization], in Pleura, Epithelial Cells, Cell Line, Tumor (PMID 21257924)
- manganese protoporphyrin inhibits the reaction [Vitamin K 3 results in increased actin cytoskeleton reorganization], in Pleura, Epithelial Cells, Cell Line, Tumor (PMID 21257924)
- manganese protoporphyrin inhibits the reaction [Asbestos, Crocidolite results in increased lipid oxidation], in Epithelial Cells, Cells, Cultured (PMID 21257924)
- manganese protoporphyrin inhibits the reaction [Asbestos, Crocidolite results in increased lipid oxidation], in Pleura, Epithelial Cells, Cell Line, Tumor (PMID 21257924)
- manganese protoporphyrin inhibits the reaction [[Asbestos, Crocidolite results in increased lipid oxidation] which results in increased abundance of 8-epi-prostaglandin F2alpha], in Epithelial Cells, Cells, Cultured (PMID 21257924)
- manganese protoporphyrin inhibits the reaction [[Asbestos, Crocidolite results in increased lipid oxidation] which results in increased abundance of 8-epi-prostaglandin F2alpha], in Pleura, Epithelial Cells, Cell Line, Tumor (PMID 21257924)
- manganese protoporphyrin inhibits the reaction [Vitamin K 3 results in increased lipid oxidation], in Pleura, Epithelial Cells, Cell Line, Tumor (PMID 21257924)
- manganese protoporphyrin inhibits the reaction [Vitamin K 3 results in increased lipid oxidation], in Epithelial Cells, Cells, Cultured (PMID 21257924)
- manganese protoporphyrin inhibits the reaction [[Vitamin K 3 results in increased lipid oxidation] which results in increased abundance of 8-epi-prostaglandin F2alpha], in Epithelial Cells, Cells, Cultured (PMID 21257924)
- manganese protoporphyrin inhibits the reaction [[Vitamin K 3 results in increased lipid oxidation] which results in increased abundance of 8-epi-prostaglandin F2alpha], in Pleura, Epithelial Cells, Cell Line, Tumor (PMID 21257924)
- manganese protoporphyrin inhibits the reaction [Asbestos, Crocidolite results in increased positive regulation of cell death], in Epithelial Cells, Cells, Cultured (PMID 21257924)
- manganese protoporphyrin inhibits the reaction [Asbestos, Crocidolite results in increased positive regulation of cell death], in Pleura, Epithelial Cells, Cell Line, Tumor (PMID 21257924)
- manganese protoporphyrin inhibits the reaction [Vitamin K 3 results in increased positive regulation of cell death], in Epithelial Cells, Cells, Cultured (PMID 21257924)
- manganese protoporphyrin inhibits the reaction [Vitamin K 3 results in increased positive regulation of cell death], in Pleura, Epithelial Cells, Cell Line, Tumor (PMID 21257924)
- manganese protoporphyrin inhibits the reaction [Asbestos, Crocidolite results in decreased positive regulation of Rho protein signal transduction], in Epithelial Cells, Cells, Cultured (PMID 21257924)
- manganese protoporphyrin inhibits the reaction [Asbestos, Crocidolite results in decreased positive regulation of Rho protein signal transduction], in Pleura, Epithelial Cells, Cell Line, Tumor (PMID 21257924)
